Insect antimicrobial peptides: potential weapons to counteract the antibiotic resistance
Insect antimicrobial peptides: potential weapons to counteract the antibiotic resistance. M. D. Manniello, et al. Cell Mol Life Sci. 2021;78(9):4259-4282. PMC8164593, F9

Schematic representation of Toll (a), Imd (b), and JAK-STAT (c) signaling pathways. In insects, the Toll pathway is mainly involved in fungi and Gram-positive bacteria detection. Pathogen recognition peptidoglycan recognition proteins (PGRP) activate a serine proteases cascade, involving ModSP and Grass proteins, which in turn, cleaving the inactive form of Spätzle protein, switch on the molecule. These interactions initiate protease cascades. Spätzle activates the dimer Toll receptor, which, in turn recruits cytoplasmic proteins (dMyD88, Tube, and Pelle) involved in the activation of Cactus signaling. In normal cellular condition, Cactus protein is coupled with the Nuclear Factor kappa B (NF-κB) transcription factors Dorsal-related immunity factor (DIF) and Dorsal, but following the Toll pathway activation, it is phosphorylated, detached from DIF and Dorsal and degraded. Then, both DIF and Dorsal can translocate in the nucleus and induce the transcriptional regulation of specific AMP genes (A) []. The insect Imd signaling pathway is activated following the binding between PGRP-LC and meso-diaminopimelic acid (DAP)-type peptidoglycan of Gram-negative and some Gram-positive bacteria. The Imd protein is activated following the cleavage by the Fas-associated death domain (FADD) and the death related ced-3/Nedd2-like caspase (DREDD). The K63‐polyubiquitin chains help to link this complex with TAK1 and TAB2 proteins that, in turn, act on the IKK complex, which phosphorylates the NF‐kB‐like nuclear factor Relish. Consequently, TAK1 and TAB2 proteins are activated, that in turn, act on the IKK complex, composed of Immune Response Deficient 5 (IRD5) and Kenny (Key). This activated complex cleaves Relish. In this way, the Rel DNA-binding domain is released from the C-terminal ankyrin-repeat/IκB-like domain, and translocates to the nucleus inducing specific AMP genes transcription (B) []. In insect, JAK/STAT pathway is activated when the cytokine receptor, Domeless (Dome), bind the Unpaired (Upd) cytokines which induces the JAK tyrosine kinase Hopscotch (Hop) to phosphorylate itself and the Dome cytoplasmic component. Simultaneously, the signal transducer and activator of transcription at 92E (Stat92e) bind to the phospho tyrosines on Dome, and they are phosphorylated by Hop. Phosphorylated Stat92e separates itself from the receptor, dimerize and relocate into the nucleus, where it induces the transcription of Thioester-containing protein genes (Teps) and Turandot (Tot) genes. Proteins derived from the transcription of these genes are involved in phagocytosis and melanization processes [, ]
